EC 1.3.1.73: 1,2-dihydrovomilenine reductase (BRENDA)
Reaction: 17-O-acetylnorajmaline + NADP+ = 1,2-dihydrovomilenine + NADPH + H+
Class: Oxidoreductases > Acting on the CH-CH group of donors > With NAD+ or NADP+ as acceptor
Synonyms: 1,2-dihydrovomilenine reductase
KEGG pathways: Biosynthesis of secondary metabolites; Indole alkaloid biosynthesis
MetaCyc pathways: ajmaline and sarpagine biosynthesis

Protein:
- no activity in Catharanthus roseus, no activity in Gossypium hirsutum, no activity in Lonicera morrowii, no activity in Nicotiana tabacum, no activity in Saponaria officinalis, no activity in Solanum lycopersicum, Rauvolfia mannii, Rauvolfia mombasiana, Rauvolfia serpentina [Gao 2002, Gao 2006]

Natural substrates and products:
- 1,2-dihydrovomilenine + NADPH + H+ -> 17-O-acetylnorajmaline + NADP+ (enzyme is involved in the late stages of the biosynthesis of ajmaline); Rauvolfia serpentina [Gao 2002]
- 17-O-acetylnorajmaline + NADP+ <=> 1,2-dihydrovomilenine + NADPH + H+; Rauvolfia serpentina [Gao 2006]

Substrates and products:
- 1,2-dihydrovomilenine + NADPH + H+ -> 17-O-acetylnorajmaline + NADP+; Rauvolfia serpentina [Gao 2002]

Cofactors:
- NADP+; Rauvolfia serpentina [Gao 2006]
- NADPH; Rauvolfia serpentina [Gao 2002, Gao 2006]

Source tissue:
- cell suspension culture; Rauvolfia serpentina [Gao 2002]

Subunits:
- x * 48000, SDS-PAGE; Rauvolfia serpentina [Gao 2002]

Molecular weight:
- 48000 Da (x * 48000, SDS-PAGE); Rauvolfia serpentina [Gao 2002]
- 49000 Da; Rauvolfia serpentina [Gao 2006]

pH optimum:
- 6; Rauvolfia serpentina [Gao 2002]

pH range:
- 5.2-7.7 (50% of maximal activity at pH 5.2 and at pH 7.7); Rauvolfia serpentina [Gao 2002]

Temperature optimum:
- 37 °C; Rauvolfia serpentina [Gao 2002]

pH stability:
- 5.8-6.2 (in 50 mM citric acid, 100 mM Na2HPO4 buffer, stable); Rauvolfia serpentina [Gao 2002]

Thermal stability:
- 30-50 °C (stable); Rauvolfia serpentina [Gao 2002]

Names used:
- 1,2-dihydrovomilenine reductase; Rauvolfia serpentina [Gao 2006]

References:
[Gao 2002] Gao, S.; Von Schumann, G.; Stockigt, J. A newly-detected reductase from Rauvolfia closes a gap in the biosynthesis of the antiarrhythmic alkaloid ajmaline (2002), Planta Med., 68, 906-911.
[Gao 2006] Gao, S.; von Schumann, G.; Stoeckigt, J. Biosynthesis of monoterpenoid indole alkaloid ajmaline catalyzed by novel reductases (2006), Chem. Res. Chin. Univ., 22, 267-269.